Organism: Shigella sonnei (strain Ss046)

Sub-pathway: phosphatidylglycerol from CDP-diacylglycerol
Step 1 of 2: CDP-diacylglycerol--glycerol-3-phosphate 3-phosphatidyltransferase, gene pgsA (SSON_1206), UniProt Q3Z2T6, EC 2.7.8.5
  a CDP-1,2-diacyl-sn-glycerol + sn-glycerol 3-phosphate = a 1,2-diacyl-sn-glycero-3-phospho-(1'-sn-glycero-3'-phosphate) + CMP + H(+) [RHEA:12593]
  Location: Cell inner membrane; Multi-pass membrane protein
  Evidence for the pathway: by sequence model

Pathway: phosphatidylglycerol biosynthesis (phospholipid metabolism) in Shigella sonnei (strain Ss046).
